# ATP-dependent RNA helicase DDX19B (gene DDX19B, UniProt Q9UMR2, HMDBP11657, locus 16q22.1); also called DEAD box RNA helicase DEAD5, DEAD box protein 19B

Organism: Homo sapiens
EC: 3.6.4.13
Specific function: ATP-dependent RNA helicase involved in mRNA export from the nucleus. Rather than unwinding RNA duplexes, DDX19B functions as a remodeler of ribonucleoprotein particles, whereby proteins bound to nuclear mRNA are dissociated and replaced by cytoplasmic mRNA binding proteins.

## Associated metabolites
Adenosine triphosphate; Water; ADP; Phosphate

## Gene Ontology
Biological process: mRNA export from nucleus; protein transport
Cellular component: nuclear pore; cytoplasm; nuclear membrane
Molecular function: ATP-dependent helicase activity; helicase activity; RNA binding; ATP binding